MNXR132270: subtilisin

Reaction: Benzyloxycarbonyl-Ala-Ala-Ala-p-nitroanilide (MNXM164580) + H2O (WATER) = Benzyloxycarbonyl-Ala-Ala-Ala (MNXM167167) + 4-nitroaniline (MNXM2087)
Not balanced or not checked.
Compounds:
- Benzyloxycarbonyl-Ala-Ala-Ala-p-nitroanilide (MNXM164580; sabiorkM:29240)
- H2O (WATER; mnx:WATER), H2O, charge 0, SMILES [H]O[H]
- Benzyloxycarbonyl-Ala-Ala-Ala (MNXM167167; sabiorkM:29239)
- 4-nitroaniline (MNXM2087; chebi:17064), C6H6N2O2, charge 0, SMILES NC1=CC=C([N+](=O)[O-])C=C1
EC numbers: 3.4.21.62 (subtilisin)

The same reaction in each source database:
- SABIO-RK 13719: H2O + Benzyloxycarbonyl-Ala-Ala-Ala-p-nitroanilide = 4-Nitroaniline + Benzyloxycarbonyl-Ala-Ala-Ala
